DKFZP686A24188: pathway-derived functional interactions
Reactome functional interaction network. Organism: Homo sapiens.

DKFZP686A24188 acts on [activation] CASP3.
DKFZP686A24188 is functionally linked, without direction, to [same complex, shared input] TNFSF10.
DKFZP686A24188 is functionally linked, without direction, to [same complex] CASP10.